PIP5K1C: pathway-derived functional interactions
Reactome functional interaction network. Organism: Homo sapiens.

PIP5K1C acts on [activation, same complex, shared input] TLN1.
PIP5K1C acts on and is acted on by [activation] CDH1, CTNNB1.
PIP5K1C is acted on by [activation] ARF6, CDH2, CTNNA1, CTNND1, EGF, EGFR, JUP, PTPRM, RAC1, ROCK1, ROCK2.
PIP5K1C is functionally linked, without direction, to [same complex, shared input] AP1M1, FARP2.